The Channel-forming Bacillus anthracis Protective Antigen (BAPA) Family (TC 1.C.42)
============================================================

Transporter Classification Database family. Class 1: Channels/Pores; subclass 1.C: Pore-Forming Toxins (Proteins and Peptides).

The BAPA family is named after the protective antigen (PA) of Bacillus anthracis which is required for receptor binding and entry of anthrax toxin into mammalian cells. The crystal structure of PA has been determined with and without its host receptor CMG2 (Petosa et al., 1997; Santelli et al., 2004). The toxin consists of three protein components; the other two components are the lethal factor (LF) and the edema factor (EF). PA plus LF forms the lethal toxin while PA plus EF forms the edema toxin. PA binds to carbohydrate containing receptors, TEM8 and CMG2, and is cleaved at the sequence RKKR by cell surface proteases yielding the N-terminal PA20 and the C-terminal 63 kDa PA63 which binds LF or EF. Unless PA20 is removed by proteolysis, PA63 is inactive in binding EF and LF and in channel formation. The complex is internalized by endocytosis. Acidification of the vesicles promotes membrane insertion of PA63 before forming heptameric cation selective channels that allow entry of the toxin into the animal cell. Channel formation has been demonstrated in liposomes. Cation transport is partially blocked by LF or EF binding. PA also induces immunity to infection by B. anthrax. Binding of EF (a calmodulin-dependent adenylate cyclase) to the heptameric 63 kDa PA channels in liposomes blocks channel activity only when both are added to the cis side (Neumeyer et al., 2006). Basilio et al. (2011) provided evidence that lethal factor (LF) passes through the protective antigen (PA) channel in an open, unfolded configuration. The translocation process has been reviewed (Thoren and Krantz, 2011).

Homologues include the Clostridium botulinum C2 toxin component C2II which allows entry into mammalian cells of the C2I actin-ADP ribosylating component by a similar mechanism and the Clostridium perfringens iota toxin Ib which allows entry into mammalian cells of the Ia component (Barth et al., 2000; Blöcker et al., 2003). The multistep process for entry of C2 toxin includes (1) activation of C2II by trypsin cleavage, (2) heptamerization, (3) binding of C2IIa oligomers to the carbohydrate receptor on the cell surface, (4) assembly with C2I, (5) receptor-mediated endocytosis of both C2 components into endosomes, and (6) translocation and release of C2I into the cytosol after acidification of the endosomal compartment.

C2II forms voltage-gated cation selective channels (Knapp et al., 2002). Residues 303-331 in C2II are amphipathic with alternating hydrophilic and hydrophobic residues. It probably forms two antiparallel β-strands. Glutamate 307 in the center of the membrane plays a role in the cation selectivity and determines the voltage dependency but is not essential for transport of C2I (Blöcker et al., 2003). Iota toxin Ib reconstituted in artificial membranes has a small single-channel conductance, forming a water-filled general diffusion pore with 6x higher permeability to K+ than Cl-.

As noted above, the protective antigen (PA) component of anthrax toxin forms a homoheptameric pore in the endosomal membrane, creating a narrow passageway for the enzymatic components of the toxin to enter the cytosol. During conversion of the heptameric precursor to the pore, the seven phenylalanine-427 residues converged with the lumen, generating a radially symmetric heptad of solvent-exposed aromatic rings. This 'phi-clamp' structure was required for protein translocation and comprised the major conductance-blocking site for hydrophobic drugs and model cations. The phi-clamp serves a chaperone-like function, interacting with hydrophobic sequences presented by the protein substrate as it unfolds during translocation (Krantz et al., 2005). Models for insertion into the endosomal membrane and entry of the toxin into the cytoplasm have been presented (Puhar and Montecucco, 2007). Phenylalanine-427 of anthrax PA functions in both pore formation and protein translocation (Sun et al., 2008).

Multimeric pores formed in the endosomal membrane by the Protective Antigen moiety of anthrax toxin translocate the enzymatic moieties of the toxin to the cytosolic compartment of mammalian cells. The side chains of Phe(427) residues come into close proximity with one another in the lumen of the pore and form a structure, termed the Phe clamp, that catalyzes translocation. Janowiak et al. (2010) described the effects of replacing Phe(427) in a single subunit of the predominantly heptameric pore with a basic or an acidic amino acid. Incorporating any charged residue at this position inhibited cytotoxicity >1,000-fold and caused strong inhibition of translocation in a planar phospholipid bilayer system. His and Glu were the most strongly inhibitory residues, ablating both cytotoxicity and translocation. Basic residues at position 427 prevented the Phe clamp from interacting with a translocation substrate to form a seal against the passage of ions and accelerated dissociation of the substrate from the pore. Acidic residues, in contrast, allowed the seal to form and the substrate to remain firmly bound, but blocked its passage, perhaps via electrostatic interactions with the positively charged N-terminal segment (Janowiak et al., 2010).

Anthrax toxin, comprising protective antigen, lethal factor, and oedema factor, is the major virulence factor of Bacillus anthracis. Protective antigen forms oligomeric prepores that undergo conversion to membrane-spanning pores by endosomal acidification, and these pores translocate the enzymes lethal factor and oedema factor into the cytosol of target cells. A phi (Φ)-clamp composed of phenylalanine (Phe)427 residues catalyses protein translocation via a charge-state-dependent Brownian ratchet. Protective antigen senses low pH, converts to active pore, and translocates lethal factor and oedema factor. By cryo-electron microscopy with direct electron counting, Jiang et al. 2015 determined the protective antigen pore structure at 2.9-Å resolution. The structure reveals the long-sought-after catalytic Φ-clamp and the membrane-spanning translocation channel, and supports the Brownian ratchet model for protein translocation. Comparisons of four structures reveal conformational changes in prepore to pore conversion that support a multi-step mechanism by which low pH is sensed and the membrane-spanning channel is formed.

The generalized transport reaction catalyzed by members of the BAPA family is:

Protein toxin and small molecules (out) protein toxin and small molecules (in)